4,4'-Dihydroxybenzophenone (cpd09919) in ModelSEED biochemistry

formula C13H10O3, charge 0, mass 214.0; SMILES O=C(c1ccc(O)cc1)c1ccc(O)cc1; InChIKey RXNYJUSEXLAVNQ-UHFFFAOYSA-N

KEGG C14220

Formed in:
- Bis(4-hydroxyphenyl)methanol => 2 H+ + 4,4'-Dihydroxybenzophenone (rxn15968, EC 1.1.-.-)
Consumed in:
- 4,4'-Dihydroxybenzophenone => 4-Hydroxyphenyl-4-hydroxybenzoate (rxn15969, EC 1.14.-.-)